PLD6: pathway-derived functional interactions
Reactome functional interaction network. Organism: Homo sapiens.

- PLD6 is acted on by [activation] MIGA1, MIGA2.
- PLD6 is acted on by [expression control] PAX5.